SCO2958 regulon
Streptomyces coelicolor A3(2), Abasy Atlas

Activated targets (3):
- SCO2473: strong evidence
- SCO2486: strong evidence
- SCO2959: strong evidence

Targets with no stated sign (1):
- SCO6102: strong evidence
